Inner membrane protein YebE (yebE, b1846, UniProt P33218)

Organism: Escherichia coli K-12 MG1655
General function: plasma membrane

Gene Ontology:
Function: integral component of membrane; plasma membrane